Remoxipride
organism not stated, Comparative Toxicogenomics Database, MeSH D017330

Remoxipride results in decreased activity of protein:
- DRD2 (PMID 15140183)

Interactions in context:
- Remoxipride binds to and results in decreased activity of DRD2 protein (PMID 20542064, 8103921, 8196683)
- [Remoxipride results in decreased activity of DRD2 protein] inhibits the reaction [NPY protein results in decreased susceptibility to Pilocarpine] (PMID 18005069)
